Data on one enzyme class from the literature (BRENDA)
Reaction: (indol-3-yl)ethanol + NAD+ = (indol-3-yl)acetaldehyde + NADH + H+

Liu, S.T.; Katz, C.D.; Knight, C.A. Indole-3-acetic acid synthesis in tumorous and nontumorous species of Nicotiana (1978), Plant Physiol., 61, 743-747.
Organisms: Nicotiana glauca, Nicotiana langsdorffii, Nicotiana tabacum
Natural substrates and products: indole-3-acetaldehyde + NADH -> indole-3-ethanol + NAD+ [Nicotiana tabacum, Nicotiana glauca, Nicotiana langsdorffii]
Cofactors: NAD+ [Nicotiana tabacum, Nicotiana glauca, Nicotiana langsdorffii]
Source tissue: callus [Nicotiana tabacum, Nicotiana glauca, Nicotiana langsdorffii]; seedling [Nicotiana tabacum, Nicotiana glauca, Nicotiana langsdorffii]
pH optimum: 7.6 [Nicotiana tabacum, Nicotiana glauca, Nicotiana langsdorffii]

Bower, P.J.; Brown, H.M.; Purves, W.K. Auxin biogenesis. Subcellular compartimentation of indoleacetaldehyde reductases in cucumber seedlings (1976), Plant Physiol., 57, 850-854.
Organisms: Cucumis sativus
Natural substrates and products: indole-3-acetaldehyde + NADH -> indole-3-ethanol + NAD+ (involved in auxin biosynthetic pathway)
Cofactors: NAD+
Source tissue: cotyledon; hypocotyl; seedling

Brown, H.M.; Purves, W.K. Isolation and characterization of indole-3-acetaldehyde reductases from Cucumis sativus (1976), J. Biol. Chem., 251, 907-913.
Organisms: Cucumis sativus
Natural substrates and products: indole-3-acetaldehyde + NADH => indole-3-ethanol + NAD+ (strong substrate specificity)
Substrates and products: phenylacetaldehyde + NADH + H+ -> phenylethanol + NAD+ (low activity)
Cofactors: NAD+
Inhibitors (-): Ionic strength (slight inhibition by increasing ionic strength)
KM: 0.18 mM for NADH; 0.4 mM for Indole-3-acetaldehyde
Source tissue: seedling
Molecular weight: 33000 Da (gel filtration)
pH optimum: 6.1 (second optimum at pH 7); 7 (second optimum at pH 6.1)
Purification: partial

Brown, H.M.; Purves, W.K. Indoleacetaldehyde reductase of Cucumis sativus L. Kinetic properties and role in auxin biosynthesis (1980), Plant Physiol., 65, 107-113.
Organisms: Cucumis sativus
Natural substrates and products: indole-3-acetaldehyde + NADH -> indole-3-ethanol + NAD+ (involved in auxin biosynthetic pathway)
Cofactors: NAD+
Inhibitors (-): Cd2+ (complete inhibition at 2 mM); Cu2+ (complete inhibition at 2 mM); EDTA (strong inhibition at 10 mM); Hg2+ (complete inhibition at 2 mM); iodoacetic acid (62% inhibition at 10 mM); KCN (complete inhibition at 1 mM); N-ethylmaleimide (8ยง% inhibition at 1 mM); NaCl (uncompetitive inhibition with respect to NADH, competitive inhibition with respect to indole-3-acetaldehyde); NaN3 (slight inhibition at 10 mM)
KM: 0.14 mM for NADH (marked function of the NaCl concentration); 0.5 mM for Indole-3-acetaldehyde (marked function of the NaCl concentration)
Source tissue: seedling
Molecular weight: 32000 Da (gel filtration)
Purification: partial

Enzyme: EC 1.1.1.190: indole-3-acetaldehyde reductase (NADH).
Class: Oxidoreductases > Acting on the CH-OH group of donors > With NAD+ or NADP+ as acceptor
Synonyms: indoleacetaldehyde reductase
BRENDA pathways: phenylalanine metabolism; tryptophan metabolism
KEGG pathways: Phenylalanine metabolism; Tryptophan metabolism
MetaCyc pathways: L-phenylalanine degradation III; L-tryptophan degradation V (side chain pathway); L-tryptophan degradation VIII (to tryptophol); phenylethanol biosynthesis